Comparative Analysis of Cd Uptake and Tolerance in Two Mangrove Species (Avicennia marina and Rhizophora stylosa) with Distinct Apoplast Barriers
Comparative Analysis of Cd Uptake and Tolerance in Two Mangrove Species (Avicennia marina and Rhizophora stylosa) with Distinct Apoplast Barriers. Li-Fang Chang, et al. Plants (Basel). 2023 Nov;12(22). PMC10674663, F7

Hypothetical metabolic pathway for suberin biosynthesis in mangrove plants

Text mining of the figure suggests these Homo sapiens genes: MYB, COMT, HP
